Diaph3 mouse PMID:18835565
Organism: Mus musculus
Type: Gene Ontology causal activity model
Gene products: Diaph3

Activities:
1. activity of Diaph3 [PMID 18835565]
   is causally upstream of or within step 2 (actin crosslink formation) [PMID 18835565]
2. actin crosslink formation
   input: filamentous actin [PMID 18835565]